MNXR113817: versicolorin B desaturase

Reaction: versicolorin A (MNXM13255) + NADP(+) (MNXM5) + 2 H2O (WATER) = H(+) (MNXM1) + O2 (MNXM735438) + NADPH (MNXM738702) + versicolorin B (MNXM9227)
Mass and charge balanced.
EC numbers: 1.14.19.n5 (versicolorin B desaturase)

The same reaction in each source database:
- KEGG R10479: Versicolorin B + Oxygen + NADPH + H+ <=> Versicolorin A + NADP+ + 2 H2O
- Rhea 35743: versicolorin B + NADPH + O2 + H(+) = versicolorin A + NADP(+) + 2 H2O
- ModelSEED rxn40270: NADPH + O2 + Versicolorin C = 2 H2O + NADP + anthra[2,3-b]furo[3,2-d]furan-5,10-dione, 3a,12a-dihydro-4,6,8-trihydroxy-, (3aS-cis)-
